SLIT2-IT1 (Homo sapiens): relations recorded in Comparative Toxicogenomics Database

SLIT2-IT1 is affected by methylisothiazolinone [PMID 31629900].